Summary of the correlations between the DCM matrix mean values (B, C) and the individual BAS–drive scores (reward–drive or appetitive motivation) (Spearman's r)
Connectivity from the ventral anterior cingulate to the amygdala is modulated by appetitive motivation in response to facial signals of aggression. Luca Passamonti, et al. Neuroimage. 2008 Nov 15;43(3):562-570. PMC2581780, F4

Summary of the correlations between the DCM matrix mean values (B, C) and the individual BAS–drive scores (reward–drive or appetitive motivation) (Spearman's r). There is no significant relationship between reward–drive scores and individual values of the effect of faces per se on both the amygdala and the ventral anterior cingulate cortex (DCM matrix C values — regardless of the emotional expression). In contrast, there is a statistically significant higher order negative correlation between the reward–drive score and the subject-specific effect of emotion (DCM Bilinear matrix B — angry vs. neutral context) on connectivity in the pathway from the ventral Anterior Cingulate Cortex (ACC) to amygdala (B2,1) but again (as in the one sample t test, see Fig. ) not from AMY to ventral ACC (B1,2). DCM: Dynamic Causal Modeling. ROI: region of interest.
